Target: hsa-miR-2682
Organism: Homo sapiens
Identifier: MIMAT0013517

Regulation collected from pathway and interaction resources:
- YY1 (Transcriptional repressor protein YY1) induces transcription of hsa-miR-2682 [TransmiR; PMID 25434007]